Drug: Abrocitinib (JAN/USAN)
KEGG drug D11400
Also called: Cibinqo (TN)

Properties
Formula: C14H21N5O2S
Exact mass: 323.1416
Mol weight: 323.4138

Efficacy
Anti-inflammatory, Janus kinase (JAK) inhibitor

Diseases
Atopic dermatitis

Targets
JAK1

Pathways of the targets
JAK-STAT signaling pathway (hsa04630)
Th1 and Th2 cell differentiation (hsa04658)

Metabolism
Enzyme: CYP2C19, CYP2C9

Class
Anti-inflammatory
DG01985  Disease modifying anti-rheumatic drug (DMARD)
DG02020  JAK inhibitor
Dermatological agent
DG03243  Atopic dermatitis agent
Metabolizing enzyme substrate
DG01642  CYP2C9 substrate
DG01639  CYP2C19 substrate

Classification
Anatomical Therapeutic Chemical (ATC) classification > D DERMATOLOGICALS > D11 OTHER DERMATOLOGICAL PREPARATIONS > D11A OTHER DERMATOLOGICAL PREPARATIONS > D11AH Agents for dermatitis, excluding corticosteroids > D11AH08 Abrocitinib
USP drug classification > Immunological Agents > Immunological Agents, Other > JAK Inhibitors > Abrocitinib
Therapeutic category of drugs in Japan > 4  Agents affecting cellular function > 44  Allergic agents > 449  Miscellaneous > 4490  Miscellaneous
Drug groups > Anti-inflammatory > DG01985  Disease modifying anti-rheumatic drug (DMARD) > DG02020  JAK inhibitor
Drug groups > Dermatological agent > DG03243  Atopic dermatitis agent
Drug groups > Metabolizing enzyme substrate > DG01642  CYP2C9 substrate
Drug groups > Metabolizing enzyme substrate > DG01639  CYP2C19 substrate
Drug classes > Immunological agent > DG02020  JAK inhibitor
Drug classes > Antirheumatic agent > DG01985  Disease modifying anti-rheumatic drug (DMARD)
Drug classes > Dermatological agent > DG03243  Atopic dermatitis agent
Target-based classification of drugs > Protein kinases > Non-receptor tyrosine kinases > JAK family > JAK1
New drug approvals in the USA [br08319.html] > New molecular entities and new therapeutic biological products
New drug approvals in Europe [br08329.html] > European public assessment reports (EPAR) authorised medicine
New drug approvals in Japan [br08318.html] > Drugs with new active ingredients
New drug approvals in the USA, Europe and Japan [br08328.html] > Approval dates by FDA, EMA and PMDA
Drug metabolizing enzymes and transporters [br08309.html] > Drug metabolizing enzymes
Pharmacogenomic biomarkers [br08341.html] > Polymorphisms and mutations affecting drug response

Comment
Treatment of atopic dermatitis
Therapeutic category: 4490
ATC code: D11AH08
Product: D11400<JP/US>

Cross-references
CAS: 1622902-68-4
PubChem: 384585378
PDB-CCD: D7D[PDBj]
